PI3K_Reactome (PI3KCA and pik3R1)
Signalling relations curated in SPIKE. Organism: Homo sapiens.
Generated from Reactome PI3K__cytosol_1 J Cell Biol. 2005 Aug 1;170:455-64. 

- Complex with members: PI3K-catalytic subunit [cytosol], PI3K - p85